POLL (Homo sapiens): relations recorded in Comparative Toxicogenomics Database

POLL is affected by 17beta-estradiol [PMID 19167446, 31614463]; 5-aza-2'-deoxycytidine [PMID 28458013]; Glyphosate [PMID 31295307]; Honokiol [PMID 28067485]; N(alpha)-methyl-L-tryptophan [PMID 31054353]; Selenium [PMID 19244175]; Vitamin E [PMID 19244175]; acrolein [PMID 32699268]; acrylamide [PMID 32763439]; aflatoxin B1 [PMID 28458013]; alpha-pinene [PMID 32699268]; amiodarone [PMID 19774075]; benzo[a]pyrene [PMID 19428948, 27694624, 27901495]; benzo[a]pyrene diol epoxide I [PMID 27694624]; caffeine [PMID 35688186]; doxorubicin [PMID 29803840]; ozone [PMID 32699268]; selenomethionine [PMID 17222674]; volatile organic compound [PMID 32699268].